# antitoxin StbD
KEGG ortholog K18923
Symbol: stbD
